Reaction: 21-Dehydrocorticosterone (MNXM164171) + H(+) (MNXM1) + NADPH (MNXM738702) = NADP(+) (MNXM5) + corticosterone (MNXM730568)
Mass and charge balanced.

The same reaction in each source database:
- SABIO-RK: H+ + NADPH + 21-Dehydrocorticosterone = NADP+ + Corticosterone

Names: 21-hydroxysteroid dehydrogenase (NADP(+))
EC numbers: 1.1.1.151 (21-hydroxysteroid dehydrogenase (NADP(+)))
Source identifiers: SABIO-RK 11547
MetaNetX MNXR130588
